Target: NR2E3
Organism: Homo sapiens
Identifier: Q9Y5X4
Protein name: Photoreceptor-specific nuclear receptor

Regulation collected from pathway and interaction resources:
- NR1D1 (Nuclear receptor subfamily 1 group D member 1) activates NR2E3 [HINT, HPRD, SignaLink3; PMID 15190009, 25703721, 23331499]
- NRL (Neural retina-specific leucine zipper protein) induces transcription of NR2E3 [ExTRI, GEREDB, TRRUST, DoRothEA confidence D; PMID 18294621, 20551322]
- CRX (Cone-rod homeobox protein) induces transcription of NR2E3 [TRRUST, DoRothEA confidence D; PMID 18294621]
- Binding partners, no direction known: CDK9 [HPRD, Lit-BM-17, SPIKE; PMID 17255935]; CRX [HINT, HPRD; PMID 15689355, 25703721]; DHX30 [HPRD, Lit-BM-17, SPIKE; PMID 17255935]; HDAC1 [HPRD, SPIKE; PMID 17255935]; HDAC3 [HPRD, SPIKE; PMID 17255935]; MYBBP1A [HPRD, SPIKE; PMID 17255935]; NCOR1 [HPRD, SPIKE; PMID 17255935]; RARA [HPRD, SPIKE; PMID 10611353, 16713569]; RBBP4 [HPRD, SPIKE; PMID 17255935]; RBBP7 [HPRD, SPIKE; PMID 17255935]; RBL1 [HPRD, SPIKE; PMID 17255935]; SIN3A [HPRD, SPIKE; PMID 17255935]; TBL3 [HPRD, SPIKE; PMID 17255935]

Intercellular roles and location: intracellular, receptor
SignaLink pathways: Nuclear hormone receptor